Xanthine catabolic process (Mouse)
Organism: Mus musculus
Type: Gene Ontology causal activity model

Steps, upstream to downstream:
1. xanthine oxidase activity, enabled by Xdh [direct assay: PMID 1590774]
   occurs in: cytosol [GO_REF:0000008, PMID 31659168]
   part of: xanthine catabolic process (primary output allantoin) [PMID 1590774]
   provides input for step 4 (Uox urate oxidase activity) [direct assay: PMID 1590774, PMID 16462750, PMID 4207016]

2. xanthine dehydrogenase activity, enabled by Xdh [direct assay: PMID 1590774]
   occurs in: cytosol [PMID 1590774]
   part of: xanthine catabolic process (primary output allantoin) [PMID 1590774]
   provides input for step 4 (Uox urate oxidase activity) [direct assay: PMID 1590774, PMID 16462750, PMID 4207016]

3. xanthine oxidase activity, enabled by Xdh [sequence orthology: PMID 3443108]
   occurs in: peroxisome [PMID 3443108]
   part of: xanthine catabolic process (primary output allantoin) [PMID 3443108]
   provides input for step 4 (Uox urate oxidase activity) [direct assay: PMID 16462750, PMID 4207016]

4. urate oxidase activity, enabled by Uox [direct assay: PMID 16462750, PMID 4207016]
   occurs in: peroxisome [PMID 16462750]
   part of: xanthine catabolic process (primary output allantoin) [PMID 4207016]
   provides input for step 5 (Urah hydroxyisourate hydrolase activity) [direct assay: PMID 16462750]

5. hydroxyisourate hydrolase activity, enabled by Urah [direct assay: PMID 16462750]
   occurs in: peroxisome [PMID 16462750]
   part of: xanthine catabolic process (primary output allantoin) [PMID 16462750]
   provides input for step 6 (Urad 2-oxo-4-hydroxy-4-carboxy-5-ureidoimidazoline decarboxylase activity) [direct assay: PMID 16462750]

6. 2-oxo-4-hydroxy-4-carboxy-5-ureidoimidazoline decarboxylase activity, enabled by Urad [direct assay: PMID 16462750]
   occurs in: peroxisome [PMID 16462750]
   output: allantoin [PMID 16462750]
   part of: xanthine catabolic process (primary output allantoin) [PMID 16462750]

Gene products: Uox, Urad, Urah, Xdh